A biosynthetic gene cluster
Organism: Streptomyces griseofuscus (NCBI taxon 146922)
Biosynthetic class: other ('Alkaloid')
Locus: KF201694.1. Evidence linking the locus to the compound: Knock-out studies; Enzymatic assays; Heterologous expression; Gene expression correlated with compound production
Annotation: completeness complete, quality questionable.

Genes, in cluster order
- psmA (AHL44339.1; 335 aa, + strand): methyltransferase
- psmB (AHL44340.1; 309 aa, + strand): hydrolase. predicted role: biosynthetic, additional
- psmC (AHL44341.1; 261 aa, + strand): methyltransferase. predicted role: biosynthetic, additional
- psmD (AHL44342.1; 267 aa, + strand): methyltransferase. predicted role: biosynthetic, additional
- psmE (AHL44343.1; 555 aa, + strand): carbamoyltransferase. predicted role: biosynthetic, additional; domains Carbam_trans_N
- psmF (AHL44344.1; 182 aa, + strand): N-acetyltransferase
- psmG (AHL44345.1; 401 aa, + strand): putative tryptophan 2,3-dioxygenase
- psmH (AHL44346.1; 493 aa, + strand): PLP-dependent decarboxylase. predicted role: biosynthetic, additional

References: PMID 24227628

This cluster makes physostigmine (MIBiG BGC0000820).

Compounds
- physostigmine: C15H21N3O2, 275.1634 Da; SMILES [H][C@]12N(C)CC[C@@]1(C)C1=C(C=CC(OC(=O)NC)=C1)N2C; bioactivity: inhibitor, toxic; database ids npatlas:NPA06965, pubchem:5983